Organism: Mus musculus
Source: miRTarBase
Content: experimentally tested microRNA to target interactions; genes are those of the organism named

Weak evidence from HITS-CLIP聽, PMID 24038734 (1):
Wars1

microRNA: hsa-miR-617
